# D-glucaro-1,4-lactone lyase (ring-opening)
KEGG reaction R11083

Equation
D-Glucaro-1,4-lactone <=> 5-Dehydro-4-deoxy-D-glucarate

Compounds
5-Dehydro-4-deoxy-D-glucarate (C00679, C6H8O7)
D-Glucaro-1,4-lactone (C21095, C6H8O7)

Substrate-product pairs
5-Dehydro-4-deoxy-D-glucarate / D-Glucaro-1,4-lactone (RC03287)

Enzymes
D-galactarolactone cycloisomerase (EC 5.5.1.27)

Cross-references
RHEA: 45607
